Pathway: UMP biosynthesis via salvage pathway
Organism: Shewanella amazonensis (strain ATCC BAA-1098 / SB2B)

Class: Pyrimidine metabolism

Sub-pathway: UMP from uracil
Step 1 of 1: Uracil phosphoribosyltransferase, gene upp (Sama_2096), UniProt A1S7E5, EC 2.4.2.9
  UMP + diphosphate = 5-phospho-alpha-D-ribose 1-diphosphate + uracil [RHEA:13017]
  Cofactors: Mg(2+)
  Regulation: Allosterically activated by GTP.
  Function: Catalyzes the conversion of uracil and 5-phospho-alpha-D-ribose 1-diphosphate (PRPP) to UMP and diphosphate.
  Evidence for the pathway: by sequence model

Sub-pathway: UMP from uridine
Step 1 of 1: Uridine kinase, gene udk (Sama_2047), UniProt A1S796, EC 2.7.1.48
  uridine + ATP = UMP + ADP + H(+) [RHEA:16825]
  cytidine + ATP = CMP + ADP + H(+) [RHEA:24674]
  Location: Cytoplasm
  Evidence for the pathway: by sequence model
